# HSD11B1L
Organism: Homo sapiens
Identifier: Q7Z5J1
Protein name: Hydroxysteroid 11-beta-dehydrogenase 1-like protein

Regulation collected from pathway and interaction resources:
HIF1A (Hypoxia-inducible factor 1-alpha) regulates transcription of HSD11B1L [HTRIdb; PMID 19828020]

Intercellular roles and location: ecm, intracellular, secreted